Caption: Microbial ε-PL biosynthetic pathway from glucose and glycerol [, ]. The domain architecture of ɛ-PL synthase (Pls), including six transmembrane domains (TM1 to TM6) and three tandem domains (C1–C3), is shown schematically []
Paper: Recent advances in microbial ε-poly-L-lysine fermentation and its diverse applications. Shubo Li, et al. Biotechnol Biofuels Bioprod. 2022;15:65. PMC9205021, F1
Pathway figure: Recent advances in microbial E-poly-L-lysine fermentation and its diverse applications
